Participants:
- [protein]-C-terminal carboxyl phosphoethanolamide-GPI(H7): GENERIC:20218; reactive part a 2-acyl-6-[amino acid carboxyl end amidated-6-phosphoethanolamine-alpha-D-mannosyl-(1->2)-alpha-D-mannosyl-(1->6)-2-phosphoethanolamine-alpha-D-mannosyl-(1->4)-alpha-D-glucosaminyl]-1-(1-radyl,2-acyl-sn-glycero-3-phospho)-1D-myo-inositol residue (CHEBI:233232)
- H2O [water]: CHEBI:15377; formula H2O, charge 0; SMILES O
- [protein]-C-terminal carboxyl phosphoethanolamide-GPI(deacylinositol-H7): GENERIC:20211; reactive part a 6-[amino acid carboxyl end amidated-6-phosphoethanolamine-alpha-D-mannosyl-(1->2)-alpha-D-mannosyl-(1->6)-2-phosphoethanolamine-alpha-D-mannosyl-(1->4)-alpha-D-glucosaminyl]-1-(1-radyl,2-acyl-sn-glycero-3-phospho)-1D-myo-inositol residue (CHEBI:233273)
- a fatty acid [fatty acid anion]: CHEBI:28868; formula CO2R, charge -1; SMILES *C(=O)[O-]
- H(+) [hydron]: CHEBI:15378; formula H, charge 1; SMILES [H+]
Reaction SMILES (left to right): *N[C@@H]([4*])C(=O)NCCOP(=O)([O-])OC[C@H]1O[C@H](O[C@@H]2[C@@H](OC[C@H]3O[C@H](O[C@H]4[C@H](O)[C@@H]([NH3+])[C@@H](O[C@@H]5[C@@H](O)[C@H](O)[C@@H](O)[C@@H](OC([3*])=O)[C@H]5OP(=O)([O-])OC[C@H](CO[1*])OC([2*])=O)O[C@@H]4CO)[C@@H](OP(=O)([O-])OCC[NH3+])[C@@H](O)[C@@H]3O)O[C@H](CO)[C@@H](O)[C@@H]2O)[C@@H](O)[C@@H](O)[C@@H]1O.[H]O[H]>>*N[C@@H]([3*])C(=O)NCCOP(=O)([O-])OC[C@H]1O[C@H](O[C@@H]2[C@@H](OC[C@H]3O[C@H](O[C@H]4[C@H](O)[C@@H]([NH3+])[C@@H](O[C@@H]5[C@@H](O)[C@H](O)[C@@H](O)[C@@H](O)[C@H]5OP(=O)([O-])OC[C@H](CO[1*])OC([2*])=O)O[C@@H]4CO)[C@@H](OP(=O)([O-])OCC[NH3+])[C@@H](O)[C@@H]3O)O[C@H](CO)[C@@H](O)[C@@H]2O)[C@@H](O)[C@@H](O)[C@@H]1O.*C(=O)[O-].[H+]
Status: approved, chemically balanced.

Enzymes curated in Swiss-Prot (4 proteins, 4 organisms):
- Homo sapiens (Human): PGAP1, GPI inositol-deacylase (Q75T13; physiological direction left-to-right; curator inference; PMID:24784135, PMID:38167496)
- Mus musculus (Mouse): Pgap1, GPI inositol-deacylase (Q3UUQ7; physiological direction left-to-right; curator inference; PMID:17711852)
- Rattus norvegicus (Rat): Pgap1, GPI inositol-deacylase (Q765A7; physiological direction left-to-right; curator inference; PMID:14734546)
- Xenopus laevis (African clawed frog): pgap1, GPI inositol-deacylase (Q66J01; physiological direction left-to-right; by similarity)

Literature: PMID:14734546, PMID:38167496

These participants make up RHEA:83787: [protein]-C-terminal carboxyl phosphoethanolamide-GPI(H7) + H2O = [protein]-C-terminal carboxyl phosphoethanolamide-GPI(deacylinositol-H7) + a fatty acid + H(+)
